Reaction: L-lysine + (indol-3-yl)acetate + ATP = H(+) + ADP + N(6)-[(indole-3-yl)acetyl]-L-lysine + phosphate
Mass and charge balanced.

The same reaction in each source database:
- KEGG: ATP + Indole-3-acetate + L-Lysine <=> ADP + Orthophosphate + N(6)-[(Indol-3-yl)acetyl]-L-lysine
- MetaCyc: (indol-3-yl)acetate + L-lysine + ATP => H+ + N6-[(Indole-3-yl)acetyl]-L-lysine + phosphate + ADP
- Rhea: (indol-3-yl)acetate + L-lysine + ATP = N(6)-[(indole-3-yl)acetyl]-L-lysine + ADP + phosphate + H(+)
- ModelSEED: ATP + L-Lysine + Indoleacetate = ADP + Phosphate + H+ + N6-[(Indol-3-yl)acetyl]-L-lysine

Names: indoleacetate:L-lysine ligase (ADP-forming); Indoleacetate:L-lysine ligase (ADP-forming); (indol-3-yl)acetate:L-lysine ligase (ADP-forming); R03095; indoleacetate-lysine synthetase; indoleacetate--lysine synthetase
EC numbers: 6.3.2.20 (indoleacetate--lysine synthetase)
Source identifiers: KEGG R03095, MetaCyc INDOLEACETATE--LYSINE-LIGASE-RXN, Rhea 14857, ModelSEED rxn02221
MetaNetX MNXR107945
